NAD(+) biosynthesis in Macaca fascicularis (Crab-eating macaque) (Cynomolgus monkey)

Class: Cofactor biosynthesis

Sub-pathway: NAD(+) from deamido-NAD(+) (L-Gln route)
Step 1 of 1: Glutamine-dependent NAD(+) synthetase, gene NADSYN1, UniProt Q4R5Y2, EC 6.3.5.1
  deamido-NAD(+) + L-glutamine + ATP + H2O => L-glutamate + AMP + diphosphate + NAD(+) + H(+) [RHEA:24384]
  Function: Catalyzes the final step of the nicotinamide adenine dinucleotide (NAD) de novo synthesis pathway, the ATP-dependent amidation of deamido-NAD using L-glutamine as a nitrogen source.
  Evidence for the pathway: by similarity
